Organism: Homo sapiens
Location: Cytoplasm; Peripheral membrane protein; Membrane
General function: Involved in protein binding
Specific function: A scaffold protein that connects plasma membrane proteins and regulatory components, regulating their surface expression in epithelial cells apical domains. May be involved in the coordination of a diverse range of regulatory processes for ion transport and second messenger cascades. In complex with SLC9A3R1, may cluster proteins that are functionally dependent in a mutual fashion and modulate the trafficking and the activity of the associated membrane proteins. May play a role in the cellular mechanisms associated with multidrug resistance through its interaction with ABCC2 and PDZK1IP1. May potentiate the CFTR chloride channel activity. May function to connect SCARB1 with the cellular machineries for intracellular cholesterol transport and/or metabolism. May be involved in the regulation of proximal tubular Na(+)-dependent inorganic phosphate cotransport therefore playing an important role in tubule function
Domains: PDZ (PF00595)

Associated metabolites
Chloride ion

Gene Ontology
Function: protein binding; binding

References
PMID 15489334, PMID 16710414, PMID 15494376, PMID 15766278, PMID 9461128, PMID 10496535, PMID 11051556

Protein: Na(+)/H(+) exchange regulatory cofactor NHE-RF3 (gene PDZK1, UniProt Q5T2W1, HMDBP08224, locus 1q21); also called CFTR-associated protein of 70 kDa, NHERF-3, Na(+)/H(+) exchanger regulatory factor 3, Na/Pi cotransporter C-terminal-associated protein 1, NaPi-Cap1, PDZ domain-containing protein 1, Sodium-hydrogen exchanger regulatory factor 3